Outline of the HH signaling pathway [16]
Advanced and Metastatic Non-Melanoma Skin Cancer: Epidemiology, Risk Factors, Clinical Features, and Treatment Options. Zoe Gabrielle Attal, et al. Biomedicines. 2024 Jul;12(7). PMC11274597, F1

Outline of the HH signaling pathway [16]. If an Hh ligand is present, SMO is phosphorylated, and SUFU is re-activated, while GLI2 induces Hh target genes of transcription. However, if an Hh ligand is absent, GLI is phosphorylated by PKA, GSK3, and CK1, forming GLI3R (GLI repressor), thus inhibiting the Hh target genes

Possible Homo sapiens genes, matched automatically to the figure's text: SMO, SUFU, KIF7, GLI2
